Organism: Pseudomonas aeruginosa PAO1
Location: Cytoplasmic Membrane
General function: lipopolysaccharide biosynthetic process, O antigen biosynthetic process, Gram-negative-bacterium-type cell outer membrane assembly, Gram-negative-bacterium-type cell outer membrane assembly, Gram-negative-bacterium-type cell outer membrane assembly

Gene Ontology:
Component: membrane; Gram-negative-bacterium-type cell wall; plasma membrane; plasma membrane; periplasmic side of plasma membrane
Process: lipopolysaccharide biosynthetic process; O antigen biosynthetic process; Gram-negative-bacterium-type cell outer membrane assembly; Gram-negative-bacterium-type cell outer membrane assembly; Gram-negative-bacterium-type cell outer membrane assembly

Protein: Wzz2 hypothetical protein (wzz2, PA0938)